SHM1 (SGD:S000000467)
Organism: Saccharomyces cerevisiae S288C
Type: Gene Ontology causal activity model

Annotated activities:
- SHM1 has glycine hydroxymethyltransferase activity [mutant phenotype: PMID 1100397]
- SHM1 acts in one-carbon metabolic process [mutant phenotype: PMID 1100397]
Other statements:
- SHM1 (located in mitochondrion) [mutant phenotype: PMID 9398220]